Reactions with no subsystem in Chlamydomonas reinhardtii
Subsystem of Chang2011_MetabolicNetworkReconstruction_ChlamydomonasReinhardtii (BioModels MODEL1106200000), a genome-scale metabolic model of Chlamydomonas reinhardtii. It holds 9 reactions and 57 genes.

1. ATP synthase (ATPSh), EC 3.6.3.14
   ADP [chloroplast] + 4 H+ [thylakoid Lumen] + Phosphate [chloroplast] → ATP [chloroplast] + 3 H+ [chloroplast] + H2O [thylakoid Lumen]
   Genes: CRv4_Au5.s11.g2708.t1 and CRv4_Au5.s6.g12596.t1 and CRv4_Au5.s18.g8048.t1

2. succinate dehydrogenase (chloroplast) (SUCDHh), EC 1.3.5.1
   FAD + Succinate → FADH2 + Fumarate  (chloroplast)

3. cytochrome b6/f complex (CBFC)
   2 H+ [chloroplast] + 2 Plastocyanin(Cu2+) [thylakoid Lumen] + reduced plastoquinone [thylakoid Lumen] → 4 H+ [thylakoid Lumen] + 2 Plastocyanin(Cu+) [thylakoid Lumen] + oxidized plastoquinone [thylakoid Lumen]
   Genes: CRv4_Au5.s12.g3986.t1 and CRv4_Au5.s12.g4241.t1 and CRv4_Au5.s16.g6063.t1 and CRv4_Au5.s3.g10798.t1 and CRv4_Au5.s18.g7939.t1

4. photosystem I (blue light-activated) (PSIblue)
   Oxidized ferredoxin + 2 H+ + 2 Plastocyanin(Cu+) + 2 photon (406 to 454 nm, indigo/blue) → Reduced ferredoxin + 2 Plastocyanin(Cu2+)  (thylakoid Lumen)
   Genes: CRv4_Au5.s6.g13061.t1 and CRv4_Au5.s12.g3249.t1 and CRv4_Au5.s18.g8045.t1 and CRv4_Au5.s10.g682.t1 and CRv4_Au5.s10.g170.t1 and CRv4_Au5.s13.g5038.t1 and CRv4_Au5.s16.g6811.t1 and CRv4_Au5.s6.g12851.t1 and CRv4_Au5.s7.g14333.t1 and CRv4_Au5.s3.g10798.t1 and CRv4_Au5.s14.g5591.t1 and CRv4_Au5.s7.g14241.t1 and CRv4_Au5.s56.g12344.t1 and CRv4_Au5.s10.g58.t1 and CRv4_Au5.s9.g15717.t1 and CRv4_Au5.s12.g4281.t1 and CRv4_Au5.s7.g14045.t1 and CRv4_Au5.s3.g10453.t1 and CRv4_Au5.s17.g7529.t1 and CRv4_Au5.s12.g2807.t1 and CRv4_Au5.s2.g8453.t1 and CRv4_Au5.s7.g14128.t1 and CRv4_Au5.s5.g12022.t1

5. Cyclic Electron Flow (CEF)
   Reduced ferredoxin [thylakoid Lumen] + 2 H+ [chloroplast] + 2 Plastocyanin(Cu2+) [thylakoid Lumen] → Oxidized ferredoxin [thylakoid Lumen] + 4 H+ [thylakoid Lumen] + 2 Plastocyanin(Cu+) [thylakoid Lumen]
   Genes: CRv4_Au5.s14.g5591.t1 and CRv4_Au5.s3.g10798.t1 and CRv4_Au5.s5.g12193.t1 and CRv4_Au5.s7.g14241.t1

6. photosystem I (red light-activated) (PSIred)
   Oxidized ferredoxin + 2 H+ + 2 Plastocyanin(Cu+) + 2 photon (662 to 691 nm, red) → Reduced ferredoxin + 2 Plastocyanin(Cu2+)  (thylakoid Lumen)
   Genes: CRv4_Au5.s6.g13061.t1 and CRv4_Au5.s12.g3249.t1 and CRv4_Au5.s18.g8045.t1 and CRv4_Au5.s10.g682.t1 and CRv4_Au5.s10.g170.t1 and CRv4_Au5.s13.g5038.t1 and CRv4_Au5.s16.g6811.t1 and CRv4_Au5.s6.g12851.t1 and CRv4_Au5.s7.g14333.t1 and CRv4_Au5.s3.g10798.t1 and CRv4_Au5.s14.g5591.t1 and CRv4_Au5.s7.g14241.t1 and CRv4_Au5.s56.g12344.t1 and CRv4_Au5.s10.g58.t1 and CRv4_Au5.s9.g15717.t1 and CRv4_Au5.s12.g4281.t1 and CRv4_Au5.s7.g14045.t1 and CRv4_Au5.s3.g10453.t1 and CRv4_Au5.s17.g7529.t1 and CRv4_Au5.s12.g2807.t1 and CRv4_Au5.s2.g8453.t1 and CRv4_Au5.s7.g14128.t1 and CRv4_Au5.s5.g12022.t1

7. ferredoxin---NADP+ reductase (FNORh)
   Reduced ferredoxin [thylakoid Lumen] + NADP+ [chloroplast] → Oxidized ferredoxin [thylakoid Lumen] + H+ [chloroplast] + NADPH [chloroplast]
   Genes: CRv4_Au5.s11.g2609.t1 and CRv4_Au5.s14.g5591.t1

8. photosystem II (blue light-activated) (PSIIblue)
   2 H2O + 4 photon (378 to 482 nm, violet/blue) + 2 oxidized plastoquinone → O2 (Dummy metabolite to resolve Type IV path) + 2 reduced plastoquinone  (thylakoid Lumen)
   Genes: CRv4_Au5.s9.g15785.t1 and CRv4_Au5.s5.g12218.t1 and CRv4_Au5.s17.g7448.t1 and CRv4_Au5.s16.g6524.t1 and CRv4_Au5.s12.g4032.t1 and CRv4_Au5.s6.g13079.t1 and CRv4_Au5.s10.g452.t1 and CRv4_Au5.s2.g9451.t1 and CRv4_Au5.s12.g4080.t1 and CRv4_Au5.s16.g6629.t1 and CRv4_Au5.s12.g3255.t1 and CRv4_Au5.s8.g14723.t1 and CRv4_Au5.s2.g9294.t1 and CRv4_Au5.s7.g14002.t1 and CRv4_Au5.s7.g14003.t1 and CRv4_Au5.s6.g13001.t1 and CRv4_Au5.s3.g11119.t1 and CRv4_Au5.s8.g14912.t1 and CRv4_Au5.s6.g12617.t1 and CRv4_Au5.s1.g1303.t1 and CRv4_Au5.s1.g1306.t1 and CRv4_Au5.s11.g2578.t1 and CRv4_Au5.s2.g8458.t1 and CRv4_Au5.s10.g683.t1 and CRv4_Au5.s10.g683.t1 and CRv4_Au5.s6.g12872.t1

9. photosystem II (red light-activated) (PSIIred)
   2 H2O + 4 photon (659 to 684 nm, red) + 2 oxidized plastoquinone → O2 (Dummy metabolite to resolve Type IV path) + 2 reduced plastoquinone  (thylakoid Lumen)
   Genes: CRv4_Au5.s9.g15785.t1 and CRv4_Au5.s5.g12218.t1 and CRv4_Au5.s17.g7448.t1 and CRv4_Au5.s16.g6524.t1 and CRv4_Au5.s12.g4032.t1 and CRv4_Au5.s6.g13079.t1 and CRv4_Au5.s10.g452.t1 and CRv4_Au5.s2.g9451.t1 and CRv4_Au5.s12.g4080.t1 and CRv4_Au5.s16.g6629.t1 and CRv4_Au5.s12.g3255.t1 and CRv4_Au5.s8.g14723.t1 and CRv4_Au5.s2.g9294.t1 and CRv4_Au5.s7.g14002.t1 and CRv4_Au5.s7.g14003.t1 and CRv4_Au5.s6.g13001.t1 and CRv4_Au5.s3.g11119.t1 and CRv4_Au5.s8.g14912.t1 and CRv4_Au5.s6.g12617.t1 and CRv4_Au5.s1.g1303.t1 and CRv4_Au5.s1.g1306.t1 and CRv4_Au5.s11.g2578.t1 and CRv4_Au5.s2.g8458.t1 and CRv4_Au5.s10.g683.t1 and CRv4_Au5.s10.g683.t1 and CRv4_Au5.s6.g12872.t1